iEC1372_W3110: genome-scale metabolic model of Escherichia coli str. K-12 substr. W3110
A model in the BiGG Models knowledgebase.

The model has 2758 reactions, 1918 metabolites and 1371 genes. Metabolites by compartment: cytosol 1096, periplasm 481, extracellular space 341.
The model file names no subsystems; reactions are grouped by the subsystem or pathway that their identifiers have in BiGG, VMH, KEGG or MetaCyc, so a group may be only a fragment of its pathway.

Subsystems (reactions, genes):
- Extracellular exchange: 336, 0
- Transport, Inner Membrane: 335, 247
- Transport, Outer Membrane Porin: 278, 7
- Glycerophospholipid metabolism: 248, 26
- Cofactor and Prosthetic Group Biosynthesis: 227, 179
- Alternate Carbon Metabolism: 201, 176
- Nucleotide Salvage Pathway: 143, 77
- Cell Envelope Biosynthesis: 134, 53
- Inorganic Ion Transport and Metabolism: 112, 82
- Lipopolysaccharide Biosynthesis / Recycling: 75, 58
- Reactions with no subsystem: 67, 29
- Membrane Lipid Metabolism: 60, 15
- Oxidative Phosphorylation: 54, 96
- Transport, Outer Membrane: 46, 24
- Arginine and proline metabolism: 46, 41
- Murein Recycling: 38, 29
- Purine and Pyrimidine Biosynthesis: 25, 22
- Tyrosine, Tryptophan, and Phenylalanine Metabolism: 23, 24
- tRNA charging: 22, 23
- Glycolysis / Gluconeogenesis: 22, 33
- Transport: 22, 7
- Threonine and Lysine Metabolism: 19, 20
- Valine, leucine, and isoleucine metabolism: 16, 15
- Methionine Metabolism: 16, 15
- Nitrogen metabolism: 15, 19
- Murein Biosynthesis: 15, 10
- Citric Acid Cycle: 14, 22
- Glycine and Serine Metabolism: 14, 15
- Cysteine Metabolism: 13, 25
- Pentose phosphate pathway: 12, 15
- Pyruvate metabolism: 10, 38
- Alanine and Aspartate Metabolism: 10, 13
- Histidine metabolism: 10, 9
- Aromatic Acid Breakdown: 10, 12
- Methylglyoxal Metabolism: 9, 8
- Folate Metabolism: 9, 10
- Intracellular demand: 8, 0
- Anaplerotic Reactions: 8, 10
- Glutamate metabolism: 6, 11
- Biomass and maintenance functions: 4, 2
- Glyoxylate Metabolism: 4, 4
- Alternate Carbon: 2, 1
- ROS Detoxification: 2, 4
- Alternate Carbon source: 2, 1
- penicillin breakdown: 2, 4
- Benzoate degradation: 1, 1
- Glycine, serine and threonine metabolism: 1, 1
- Alternate Carbon and Nitrogen source, Amines and Polyamines Metabolism: 1, 1
- Sulfite metabolism: 1, 1
- Other Amino Acid Metabolism: 1, 1
- Iron uptake and metabolism: 1, 3
- Glutathione metabolism: 1, 1
- Butanoate metabolism: 1, 2
- Selenoamino acid metabolism: 1, 1
- superoxide radicals degradation: 1, 1
- Cofactor and Prosthetic Group Metabolism: 1, 4
- Nucleotides and nucleic acids: 1, 0
- Phenylalanine metabolism: 1, 5
- Phenylacetyl-CoA pathway: 1, 3

Biomass reaction E. coli biomass objective function (iJO1366) - WT - with 53.95 GAM estimate: 0.000223 10-Formyltetrahydrofolate [cytosol] + 0.000223 2-Demethylmenaquinol 8 [cytosol] + 2.5e-05 [2Fe-2S] iron-sulfur cluster [cytosol] + 0.000248 [4Fe-4S] iron-sulfur cluster [cytosol] + 0.000223 5-Methyltetrahydrofolate [cytosol] + 0.000279 Acetyl-CoA [cytosol] + 0.000223 Adenosylcobalamin [cytosol] + 0.499149 L-Alanine [cytosol] + 0.000223 S-Adenosyl-L-methionine [cytosol] + 0.28742 L-Arginine [cytosol] + 0.234232 L-Asparagine [cytosol] + 0.234232 L-Aspartate [cytosol] + 54.12 ATP [cytosol] + 0.000116 Bis-molybdopterin guanine dinucleotide [cytosol] + 2e-06 Biotin [cytosol] + 0.004952 Calcium [cytosol] + 0.000223 Chorismate [cytosol] + 0.004952 Chloride [cytosol] + 0.002944 Cardiolipin (tetrahexadecanoyl, n-C16:0) [periplasm] + 0.00229 Cardiolipin (tetrahexadec-9-enoyl, n-C16:1) [periplasm] + 0.00118 Cardiolipin (tetraoctadec-11-enoyl, n-C18:1) [periplasm] + 0.000168 Coenzyme A [cytosol] + 2.4e-05 Co2+ [cytosol] + 0.008151 Core oligosaccharide lipid A [extracellular space] + 0.129799 CTP [cytosol] + 0.000674 Copper [cytosol] + 0.088988 L-Cysteine [cytosol] + 0.024805 DATP [cytosol] + 0.025612 DCTP [cytosol] + 0.025612 DGTP [cytosol] + 0.024805 DTTP [cytosol] + 0.000223 Enterochelin [cytosol] + 0.000223 Flavin adenine dinucleotide oxidized [cytosol] + 0.006388 Fe2+ [cytosol] + 0.007428 Iron (Fe3+) [cytosol] + 0.255712 L-Glutamine [cytosol] + 0.255712 L-Glutamate [cytosol] + 0.595297 Glycine [cytosol] + 0.154187 Glycogen [cytosol] + 0.000223 Reduced glutathione [cytosol] + 0.209121 GTP [cytosol] + 48.7529 H2O [cytosol] + 0.000223 Heme O [cytosol] + 0.092056 L-Histidine [cytosol] + 0.282306 L-Isoleucine [cytosol] + 0.18569 Potassium [cytosol] + 0.437778 L-Leucine [cytosol] + 3e-06 Lipoate (protein bound) [cytosol] + 0.333448 L-Lysine [cytosol] + 3.1e-05 Malonyl CoA [cytosol] + 0.149336 L-Methionine [cytosol] + 0.008253 Magnesium [cytosol] + 0.000223 5,10-Methylenetetrahydrofolate [cytosol] + 0.000658 Manganese [cytosol] + 7e-06 Molybdate [cytosol] + 7e-06 Molybdopterin cytosine dinucleotide [cytosol] + 7e-06 Molybdopterin guanine dinucleotide [cytosol] + 0.000223 Menaquinol 8 [cytosol] + 0.001345 Two linked disacharide tripeptide murein units (uncrosslinked, middle of chain) [periplasm] + 0.000605 Two disacharide linked murein units, tripeptide crosslinked tetrapeptide (A2pm->D-ala) (middle of chain) [periplasm] + 0.005381 Two linked disacharide tetrapeptide murein units (uncrosslinked, middle of chain) [periplasm] + 0.005448 Two disacharide linked murein units, tetrapeptide corsslinked tetrapeptide (A2pm->D-ala) (middle of chain) [periplasm] + 0.000673 Three disacharide linked murein units (tetrapeptide crosslinked tetrapeptide (A2pm->D-ala) & tetrapeptide corsslinked tetrapeptide (A2pm->D-ala)) (middle of chain) [periplasm] + 0.001787 Nicotinamide adenine dinucleotide [cytosol] + 4.5e-05 Nicotinamide adenine dinucleotide - reduced [cytosol] + 0.000112 Nicotinamide adenine dinucleotide phosphate [cytosol] + 0.000335 Nicotinamide adenine dinucleotide phosphate - reduced [cytosol] + 0.012379 Ammonium [cytosol] + 0.000307 Nickel [cytosol] + 0.012366 Phosphatidylethanolamine (dihexadecanoyl, n-C16:0) [cytosol] + 0.031798 Phosphatidylethanolamine (dihexadecanoyl, n-C16:0) [periplasm] + 0.009618 Phosphatidylethanolamine (dihexadec-9enoyl, n-C16:1) [cytosol] + 0.024732 Phosphatidylethanolamine (dihexadec-9enoyl, n-C16:1) [periplasm] + 0.004957 Phosphatidylethanolamine (dioctadec-11-enoyl, n-C18:1) [cytosol] + 0.012747 Phosphatidylethanolamine (dioctadec-11-enoyl, n-C18:1) [periplasm] + 0.005707 Phosphatidylglycerol (dihexadecanoyl, n-C16:0) [cytosol] + 0.004892 Phosphatidylglycerol (dihexadecanoyl, n-C16:0) [periplasm] + 0.004439 Phosphatidylglycerol (dihexadec-9-enoyl, n-C16:1) [cytosol] + 0.003805 Phosphatidylglycerol (dihexadec-9-enoyl, n-C16:1) [periplasm] + 0.002288 Phosphatidylglycerol (dioctadec-11-enoyl, n-C18:1) [cytosol] + 0.001961 Phosphatidylglycerol (dioctadec-11-enoyl, n-C18:1) [periplasm] + 0.180021 L-Phenylalanine [cytosol] + 0.000223 Protoheme [cytosol] + 0.214798 L-Proline [cytosol] + 0.03327 Putrescine [cytosol] + 0.000223 Pyridoxal 5'-phosphate [cytosol] + 0.000223 Ubiquinol-8 [cytosol] + 0.000223 Riboflavin [cytosol] + 0.209684 L-Serine [cytosol] + 0.000223 Siroheme [cytosol] + 0.004126 Sulfate [cytosol] + 0.006744 Spermidine [cytosol] + 9.8e-05 Succinyl-CoA [cytosol] + 0.000223 5,6,7,8-Tetrahydrofolate [cytosol] + 0.000223 Thiamine diphosphate [cytosol] + 0.246506 L-Threonine [cytosol] + 0.055234 L-Tryptophan [cytosol] + 0.133993 L-Tyrosine [cytosol] + 5.5e-05 Undecaprenyl diphosphate [cytosol] + 0.140101 UTP [cytosol] + 0.411184 L-Valine [cytosol] + 0.000324 Zinc [cytosol] => 53.95 ADP [cytosol] + 53.95 H+ [cytosol] + 53.9459 Phosphate [cytosol] + 0.749831 Diphosphate [cytosol]

Biomass reaction E. coli biomass objective function (iJO1366) - core - with 53.95 GAM estimate: 0.000223 10-Formyltetrahydrofolate [cytosol] + 2.6e-05 [2Fe-2S] iron-sulfur cluster [cytosol] + 0.000223 2-Octaprenyl-6-hydroxyphenol [cytosol] + 0.00026 [4Fe-4S] iron-sulfur cluster [cytosol] + 0.513689 L-Alanine [cytosol] + 0.000223 S-Adenosyl-L-methionine [cytosol] + 0.295792 L-Arginine [cytosol] + 0.241055 L-Asparagine [cytosol] + 0.241055 L-Aspartate [cytosol] + 54.1248 ATP [cytosol] + 0.000122 Bis-molybdopterin guanine dinucleotide [cytosol] + 2e-06 Biotin [cytosol] + 0.005205 Calcium [cytosol] + 0.005205 Chloride [cytosol] + 0.000576 Coenzyme A [cytosol] + 2.5e-05 Co2+ [cytosol] + 0.133508 CTP [cytosol] + 0.000709 Copper [cytosol] + 0.09158 L-Cysteine [cytosol] + 0.026166 DATP [cytosol] + 0.027017 DCTP [cytosol] + 0.027017 DGTP [cytosol] + 0.026166 DTTP [cytosol] + 0.000223 Flavin adenine dinucleotide oxidized [cytosol] + 0.006715 Fe2+ [cytosol] + 0.007808 Iron (Fe3+) [cytosol] + 0.26316 L-Glutamine [cytosol] + 0.26316 L-Glutamate [cytosol] + 0.612638 Glycine [cytosol] + 0.215096 GTP [cytosol] + 48.6015 H2O [cytosol] + 0.094738 L-Histidine [cytosol] + 0.290529 L-Isoleucine [cytosol] + 0.195193 Potassium [cytosol] + 0.019456 KDO(2)-lipid IV(A) [extracellular space] + 0.450531 L-Leucine [cytosol] + 0.343161 L-Lysine [cytosol] + 0.153686 L-Methionine [cytosol] + 0.008675 Magnesium [cytosol] + 0.000223 5,10-Methylenetetrahydrofolate [cytosol] + 0.000691 Manganese [cytosol] + 7e-06 Molybdate [cytosol] + 0.013894 Two disacharide linked murein units, pentapeptide crosslinked tetrapeptide (A2pm->D-ala) (middle of chain) [periplasm] + 0.001831 Nicotinamide adenine dinucleotide [cytosol] + 0.000447 Nicotinamide adenine dinucleotide phosphate [cytosol] + 0.013013 Ammonium [cytosol] + 0.000323 Nickel [cytosol] + 0.017868 Phosphatidylethanolamine (dihexadecanoyl, n-C16:0) [cytosol] + 0.045946 Phosphatidylethanolamine (dihexadecanoyl, n-C16:0) [periplasm] + 0.054154 Phosphatidylethanolamine (dihexadec-9enoyl, n-C16:1) [cytosol] + 0.02106 Phosphatidylethanolamine (dihexadec-9enoyl, n-C16:1) [periplasm] + 0.185265 L-Phenylalanine [cytosol] + 0.000223 Protoheme [cytosol] + 0.221055 L-Proline [cytosol] + 0.000223 Pyridoxal 5'-phosphate [cytosol] + 0.000223 Riboflavin [cytosol] + 0.215792 L-Serine [cytosol] + 0.000223 Siroheme [cytosol] + 0.004338 Sulfate [cytosol] + 0.000223 5,6,7,8-Tetrahydrofolate [cytosol] + 0.000223 Thiamine diphosphate [cytosol] + 0.253687 L-Threonine [cytosol] + 0.056843 L-Tryptophan [cytosol] + 0.137896 L-Tyrosine [cytosol] + 5.5e-05 Undecaprenyl diphosphate [cytosol] + 0.144104 UTP [cytosol] + 0.423162 L-Valine [cytosol] + 0.000341 Zinc [cytosol] => 53.95 ADP [cytosol] + 53.95 H+ [cytosol] + 53.9457 Phosphate [cytosol] + 0.773903 Diphosphate [cytosol]